# Tumor necrosis factor receptor superfamily
Organism: Homo sapiens
Source: HGNC, mainclass

Members (29):
- CD27, CD40, EDA2R, EDAR, FAS, LTBR, NGFR, RELT, TNFRSF10A, TNFRSF10B, TNFRSF10C, TNFRSF10D, TNFRSF11A, TNFRSF11B, TNFRSF12A, TNFRSF13B, TNFRSF13C, TNFRSF14, TNFRSF17, TNFRSF18, TNFRSF19, TNFRSF1A, TNFRSF1B, TNFRSF21, TNFRSF25, TNFRSF4, TNFRSF6B, TNFRSF8, TNFRSF9